Organism: Homo sapiens

Receptors in cell-cell communication lists:
1. PTCH1+SMO: listed by OmniPath ligrecextra; stimulation
2. PTCH2+SMO: listed by OmniPath ligrecextra; stimulation

Ligand: CDON
Protein name: Cell adhesion molecule-related/down-regulated by oncogenes